A biochemical reaction

Equation:
Palmitoyl-CoA + 2 Ferrocytochrome b5 + Oxygen + 2 H+ <=> (14E)-Hexadec-14-enoyl-CoA + 2 Ferricytochrome b5 + 2 H2O

Compounds:
* H2O (C00001, H2O)
* Oxygen (C00007, O2)
* H+ (C00080, H)
* Palmitoyl-CoA (C00154, C37H66N7O17P3S)
* Ferricytochrome b5 (C00996)
* Ferrocytochrome b5 (C00999)
* (14E)-Hexadec-14-enoyl-CoA (C20996)

Substrate-product pairs:
* Palmitoyl-CoA / (14E)-Hexadec-14-enoyl-CoA (RC03322)

Name of this reaction: palmitoyl-CoA,ferrocytochrome b5:oxygen oxidoreductase (14,15-trans-dehydrogenating)
KEGG reaction R11011

Enzymes:
* palmitoyl-CoA 14-(E/Z)-desaturase (EC 1.14.19.32)

Cross-references:
* RHEA: 46247
